Organism: Desulfovibrio desulfuricans subsp. desulfuricans str. ATCC 27774
Source: RegPrecise 3
Regulator type: Transcription factor
Regulation mode: repressor
Size: 5 genes in 2 operons
Method: comparative genomics reconstruction; positions are relative to the first gene's start codon

Regulated operons:
- nikA-nikB-nikC-nikD. Site: GTGTCAC-(13)-TTGACAC at -85 (score 7). Genes: nikA (Ddes_1032): Nickel ABC transporter, periplasmic nickel-binding protein NikA (TC 3.A.1.5.3); nikB (Ddes_1031): Nickel transport system permease protein NikB (TC 3.A.1.5.3); nikC (Ddes_1030): Nickel transport system permease protein NikC (TC 3.A.1.5.3); nikD (Ddes_1029): Nickel transport ATP-binding protein NikD (TC 3.A.1.5.3).
- nikK. Site: TTGCTAC-(13)-GTGTAAC at -93 (score 5.4). Genes: nikK (Ddes_1470): Additional periplasmic component NikK of nickel ECF transporter.

Regulon: NikR regulon
Biological process: Nickel homeostasis
Effector: Nickel ion, (Ni2+)
Regulator family: NikR
Regulator locus tag: Ddes_1765
Regulog: NikR - Desulfovibrionales
